Reaction: alpha-L-fucose + fragments of immunoglobuline G glycopeptide = an immunoglobulin G glycopeptide + H2O
Not balanced or not checked.
Compounds:
- alpha-L-fucose (MNXM1364298; chebi:42548), C6H12O5, charge 0, SMILES C[C@@H]1O[C@@H](O)[C@@H](O)[C@H](O)[C@@H]1O
- fragments of immunoglobuline G glycopeptide (MNXM18645; metacycM:Immunoglobulin-G-Glycopeptides-fragments)
- an immunoglobulin G glycopeptide (MNXM18643; metacycM:Immunoglobulin-G-Glycopeptides)
- H2O (WATER; mnx:WATER), H2O, charge 0, SMILES [H]O[H]

The same reaction in each source database:
- MetaCyc: an immunoglobulin G glycopeptide + H2O => fragments of immunoglobuline G glycopeptide + alpha-L-fucopyranose
- ModelSEED: H2O + Immunoglobulin-G-Glycopeptides = alpha-L-fucopyranose + Immunoglobulin-G-Glycopeptides-fragments

Names: alpha-L-fucosidase; 1,6-L-fucosyl-N-acetyl-D-glucosaminylglycopeptide fucohydrolase; 1,6-alpha-L-fucosidase; 3.2.1.127-RXN.c; 6-L-fucosyl-N-acetyl-D-glucosaminylglycopeptide fucohydrolase
EC numbers: 3.2.1.127 (1,6-alpha-L-fucosidase)
Source identifiers: MetaCyc 3.2.1.127-RXN, ModelSEED rxn17908
MetaNetX MNXR115329
